Caption: Design and construction of the novel methyl supply pathway. Pta, phosphate acetyltransferase. AckA, acetate kinase. CdhC2, acetyl-CoA decarbonylase/synthase β subunit from M. thermophila. AcsCD, iron‒sulfur protein from M. thermoacetica. AcsE, methyltransferase from M. thermoacetica
Paper: Improved methyl supply for 5-methyltetrahydrofolate production in E. coli through a novel C1 transfer pathway. Wen Liu, et al. Microb Cell Fact. 2025;24(NA). PMC11998260, F2
Pathway figure: Design and construction of the novel methyl supply pathway
